Pathway figure: Key components of the JAK/STAT pathway
Paper: Role of the JAK/STAT signaling pathway in regulation of innate immunity in neuroinflammatory diseases. Zhaoqi Yan, et al. Clin Immunol. ;189:4-13. PMC5573639, F2
Possible Homo sapiens genes, matched automatically to the figure's text: JAK2, JAK1, JAK3, STAT5B, STAT2, STAT6, TYK2, CISH, STAT3, STAT1, STAT5A, STAT4

Caption: Key components of the JAK/STAT pathway. In brief, cytokines bind to their receptors, and activate JAKs. Activated JAKs then auto- and trans-phosphorylate each other, and phosphorylate tyrosine residues in the cytoplasmic domain of the receptor. STATs are then recruited to the receptor complex, phosphorylated by JAKs, form dimers, translocate into the nuclei, and then initiate transcription. SOCS genes are induced by activated STATs. SOCS proteins inactivate JAK/STAT pathway by inhibition of JAK kinase activity and/or promoting degradation of the signaling complex.
